# Snf1 protein kinase complex variant SIP1
Organism: Saccharomyces cerevisiae S288C
Complex Portal accession: CPX-232
Also called: Snf1 serine/threonine protein kinase complex; AMPK; AMP-activated protein kinase complex
Assembly: Heterotrimer

Energy sensor protein kinase complex, activated by glucose depletion. Regulates cellular energy metabolism by activating energy-producing pathways and inhibiting energy-consuming processes via derepression of glucose-repressed genes. Required for the diauxic shift, in which genes required for mitochondrial oxidative metabolism (normally repressed by glucose) are switched on; growth then resumes at a lower rate. The activity of this complex is modulated by reversible phosphorylation of SNF1 Thr-210 which increases in response to glucose starvation and correlates with large increases in cellular ADP-to-ATP and AMP-to-ATP ratios. Binding of ADP, but not AMP, to the complex protects against dephosphorylation of Thr-210, suggesting that ADP, rather than AMP, may be the critical activating signal. When glucose levels are high, the complex is cytoplasmic. Upon glucose depletion, SIP1-containing SNF1 locates to the vacuolar membrane.

Properties: By similarity to the SNF1 protein kinase complex variant SIP2, a central component of the heterotrimer interface is an eight-stranded, mostly antiparallel beta-sheet, formed with four strands from SNF1, three strands from GAL83 and one strand from SNF4 SNF4 binds two molecules of adenine nucleotide and NADH. GAL83 binds carbohydrates.

Gene Ontology: nucleotide-activated protein kinase complex (GO:0031588); NADH binding (GO:0070404); protein serine/threonine kinase activity (GO:0004674); ATP binding (GO:0005524); ADP binding (GO:0043531); regulation of cellular response to glucose starvation (GO:1904547)

Components:
SNF1 (Carbon catabolite-derepressing protein kinase, UniProt P06782), 1 copy
SNF4 (5'-AMP-activated protein kinase subunit gamma, UniProt P12904), 1 copy
SIP1 (SNF1 protein kinase subunit beta-1, UniProt P32578), 1 copy

EC: 2.7.11.1
Evidence: biological system reconstruction evidence based on paralogy evidence used in manual assertion (ECO:0005546)
References: PMID 24483210